HNRNPA1P4 (Homo sapiens): relations recorded in Comparative Toxicogenomics Database

HNRNPA1P4 is affected by chloropicrin [PMID 26352163].